Metabolic pathway of exogenous and endogenous lipoproteins
Dyslipidemia in Patients with Chronic Kidney Disease: An Updated Overview. Sang Heon Suh, et al. Diabetes Metab J. 2023 Sep;47(5). PMC10555535, F1

Metabolic pathway of exogenous and endogenous lipoproteins. The exogenous pathway involves trafficking of dietary lipids to peripheral organs, and ultimately to the liver. Long chain fatty acids derived from hydrolyzed dietary lipids are transformed to triglyceride (TG) in lymphatic endothelial cells, and are packaged with, apolipoprotein B-48 (ApoB-48) as well as apolipoprotein E (ApoE) and apolipoprotein C (ApoC) to form chylomicrons. Chylomicrons secreted into intestinal lymphatic circulation reach systemic circulation via thoracic duct. Chylomicrons are hydrolyzed by lipoprotein lipase (LPL) that is anchored on the surface of capillary endothelium in adipose tissue, and heart and skeletal muscles to release free fatty acids (FFAs), and shrink to chylomicron remnants. Chylomicron remnants bind to low-density lipoprotein receptor (LDLR) thorough ApoE-mediated mechanism, and are rapidly cleared from the circulation. The endogenous pathway delivers hepatically derived lipoproteins to the periphery, providing energy source during fasting. Hepatocytes esterify fatty acids to form TG, which are packaged into very low-density lipoprotein (VLDL) particles with apoB-100. Circulating VLDL particles are hydrolyzed by LPL to release FFAs, and are referred to as intermediate-density lipoprotein (IDL). About 50% of IDL particles are removed by hepatocytes via ApoE-mediated binding to LDLR. The remainder of IDL particles are further processed by hepatic lipase (HL) to form low-density lipoprotein (LDL) particles. LDL particles may be removed from the circulation by hepatocytes via apoB-100-mediated binding to LDLR, or may serve as a source of cholesterol deposit in the peripheral tissue, triggering a subsequent atherosclerotic process

Text mining of the figure suggests these Homo sapiens genes: APOE, LDLR, LPL
